# Doxycycline (PW124525)

Organism: Homo sapiens
Category: Drug Action

## Compounds and other labels in the diagram
Doxycycline; Protein

## Summary
Doxycycline is a tetracycline antibiotic drug that is used to treat bacterial infections. Some of these infections include typhus fever, respiratory tract fevers, and tick fevers caused by different gram-positive and gram-negative bacteria. This drug acts by suppressing the growth of the bacteria it is acting on by inhibiting protein synthesis. Doxycycline binds to the 30s subunit of the bacterial ribosome which prevents aminoacyl-tRNA from binding to the A site of the mRNA ribosome complex. This prevents the protein translation process in the bacteria and therefore the protein synthesis.

## References
PMID 17428623, PMID 17122017, PMID 9661007, PMID 27246781, PMID 21436975